24 reactions in ModelSEED biochemistry, ordered through shared intermediates.

1. L-Serine + L-1-PHOSPHATIDYL-ETHANOLAMINE <=> Aminoethanol + L-1-PHOSPHATIDYL-SERINE
  L-serine-phosphatidylethanolamine phosphatidyltransferase, rxn23676; EC 2.7.8.29
2. L-Serine + 1-Hexadecanoyl-2-(9Z-octadecenoyl)-sn-glycero-3-phosphoethanolamine <=> Aminoethanol + 1-Hexadecanoyl-2-(9Z-octadecenoyl)-sn-glycero-3-phosphoserine
  L-serine-phosphatidylethanolamine phosphatidyltransferase, rxn23677; EC 2.7.8.29
3. L-Serine + 1-16:0-2-18:2-phosphatidylethanolamine <=> Aminoethanol + 1-16:0-2-18:2-phosphatidylserine
  L-serine-phosphatidylethanolamine phosphatidyltransferase, rxn23678; EC 2.7.8.29
4. L-Serine + 1-16:0-2-18:3-phosphatidylethanolamine <=> Aminoethanol + 1-16:0-2-18:3-phosphatidylserine
  L-serine-phosphatidylethanolamine phosphatidyltransferase, rxn23679; EC 2.7.8.29
5. L-Serine + 1-(9Z-hexadecenoyl)-2-(9Z,12Z,15Z-octadecatrienoyl)-sn-glycero-3-phosphoethanolamine <=> Aminoethanol + 1-(9Z-hexadecenoyl)-2-(9Z,12Z,15Z-octadecatrienoyl)-sn-glycero-3-phosphoserine
  L-serine-phosphatidylethanolamine phosphatidyltransferase, rxn23680; EC 2.7.8.29
6. L-Serine + 1-18:0-2-18:1-phosphatidylethanolamine <=> Aminoethanol + 1-18:0-2-18:1-phosphatidylserine
  L-serine-phosphatidylethanolamine phosphatidyltransferase, rxn23681; EC 2.7.8.29
7. L-Serine + 1-18:0-2-18:2-phosphatidylethanolamine <=> Aminoethanol + 1-18:0-2-18:2-phosphatidylserine
  L-serine-phosphatidylethanolamine phosphatidyltransferase, rxn23682; EC 2.7.8.29
8. L-Serine + 1-18:0-2-18:3-phosphatidylethanolamine <=> Aminoethanol + 1-18:0-2-18:3-phosphatidylserine
  L-serine-phosphatidylethanolamine phosphatidyltransferase, rxn23683; EC 2.7.8.29
9. L-Serine + 1-(9Z-octadecenoyl)-2-(9Z,12Z-octadecadienoyl)-sn-glycero-3-phosphoethanolamine <=> Aminoethanol + 1-(9Z-octadecenoyl)-2-(9Z,12Z-octadecadienoyl)-sn-glycero-3-phosphoserine
  L-serine-phosphatidylethanolamine phosphatidyltransferase, rxn23684; EC 2.7.8.29
10. L-Serine + 1,2-(9Z,12Z,15Z-octadecatrienoyl)-sn-glycero-3-phosphoethanolamine <=> Aminoethanol + 1,2-(9Z,12Z,15Z-octadecatrienoyl)-sn-glycero-3-phosphoserine
  L-serine-phosphatidylethanolamine phosphatidyltransferase, rxn23685; EC 2.7.8.29
11. L-Serine + 1-20:0-2-18:2-phosphatidylethanolamine <=> Aminoethanol + 1-20:0-2-18:2-phosphatidylserine
  L-serine-phosphatidylethanolamine phosphatidyltransferase, rxn23686; EC 2.7.8.29
12. L-Serine + 1-(11Z-eicosenoyl)-2-(9Z,12Z-octadecadienoyl)-sn-glycero-3-phosphoethanolamine <=> Aminoethanol + 1-(11Z-eicosenoyl)-2-(9Z,12Z-octadecadienoyl)-sn-glycero-3-phosphoserine
  L-serine-phosphatidylethanolamine phosphatidyltransferase, rxn23687; EC 2.7.8.29
13. L-Serine + 1-20:0-2-18:3-phosphatidylethanolamine <=> Aminoethanol + 1-20:0-2-18:3-phosphatidylserine
  L-serine-phosphatidylethanolamine phosphatidyltransferase, rxn23688; EC 2.7.8.29
14. L-Serine + 1-(11Z-eicosenoyl)-2-(9Z,12Z,15Z-octadecatrienoyl)-sn-glycero-3-phosphoethanolamine <=> Aminoethanol + 1-(11Z-eicosenoyl)-2-(9Z,12Z,15Z-octadecadienoyl)-sn-glycero-3-phosphoserine
  L-serine-phosphatidylethanolamine phosphatidyltransferase, rxn23689; EC 2.7.8.29
15. L-Serine + 1-(11Z,14Z-eicosadienoyl)-2-(9Z,12Z-octadecadienoyl)-sn-glycero-3-phosphoethanolamine <=> Aminoethanol + 1-(11Z,14Z-eicosadienoyl)-2-(9Z,12Z-octadecatrienoyl)-sn-glycero-3-phosphoserine
  L-serine-phosphatidylethanolamine phosphatidyltransferase, rxn23690; EC 2.7.8.29
16. L-Serine + 1-(11Z,14Z-eicosadienoyl)-2-(9Z,12Z,15Z-octadecatrienoyl)-sn-glycero-3-phosphoethanolamine <=> Aminoethanol + 1-(11Z,14Z-eicosadienoyl)-2-(9Z,12Z,15Z-octadecadienoyl)-sn-glycero-3-phosphoserine
  L-serine-phosphatidylethanolamine phosphatidyltransferase, rxn23691; EC 2.7.8.29
17. L-Serine + 1-(11Z,14Z,17Z-eicosatrienoyl)-2-(9Z,12Z,15Z-octadecatrienoyl)-sn-glycero-3-phosphoethanolamine <=> Aminoethanol + 1-(11Z,14Z,17Z-eicosatrienoyl)-2-(9Z,12Z,15Z-octadecadienoyl)-sn-glycero-3-phosphoserine
  L-serine-phosphatidylethanolamine phosphatidyltransferase, rxn23692; EC 2.7.8.29
18. L-Serine + 1-22:0-2-18:3-phosphatidylethanolamine <=> Aminoethanol + 1-22:0-2-18:3-phosphatidylserine
  L-serine-phosphatidylethanolamine phosphatidyltransferase, rxn23694; EC 2.7.8.29
19. L-Serine + 1-24:0-2-18:2-phosphatidylethanolamine <=> Aminoethanol + 1-24:0-2-18:2-phosphatidylserine
  L-serine-phosphatidylethanolamine phosphatidyltransferase, rxn23695; EC 2.7.8.29
20. L-Serine + 1-24:0-2-18:3-phosphatidylethanolamine <=> Aminoethanol + 1-24:0-2-18:3-phosphatidylserine
  L-serine-phosphatidylethanolamine phosphatidyltransferase, rxn23696; EC 2.7.8.29
21. L-Serine + 1-(15Z-tetracosenoyl)-2-(9Z,12Z-octadecadienoyl)-sn-glycero-3-phosphoethanolamine <=> Aminoethanol + 1-(15Z-tetracosenoyl)-2-(9Z,12Z-octadecadienoyl)-sn-glycero-3-phosphoserine
  L-serine-phosphatidylethanolamine phosphatidyltransferase, rxn23697; EC 2.7.8.29
22. L-Serine + 1-(15Z-tetracosenoyl)-2-(9Z,12Z,15Z-octadecatrienoyl)-sn-glycero-3-phosphoethanolamine <=> Aminoethanol + 1-(15Z-tetracosenoyl)-2-(9Z,12Z,15Z-octadecadienoyl)-sn-glycero-3-phosphoserine
  L-serine-phosphatidylethanolamine phosphatidyltransferase, rxn23698; EC 2.7.8.29
23. L-Serine + phosphatidylethanolamine (dioctadecanoyl, n-C18:0) <=> Aminoethanol + phosphatidylserine (dioctadecanoyl, n-C18:0)
  L-serine-phosphatidylethanolamine phosphatidyltransferase, rxn37192; EC 2.7.8.29
24. L-Serine + 1,2-dipalmitoyl-phosphatidyl-ethanolamine <=> Aminoethanol + 1,2-dipalmitoyl-phosphatidylserine
  L-serine-phosphatidylethanolamine phosphatidyltransferase, rxn37193; EC 2.7.8.29

These steps belong to the MetaCyc pathway phosphatidylserine biosynthesis II.
Classes: Phosphatidylserine Biosynthesis; Phosphatidylethanolamine Biosynthesis; Phospholipid Biosynthesis; Fatty Acid and Lipid Biosynthesis
Contained in: superpathway of phospholipid biosynthesis II (plants)